5-aminoimidazole ribonucleotide biosynthesis II

Organisms with evidence: Escherichia coli str. K-12 substr. MG1655, Saccharomyces cerevisiae, Homo sapiens, Methanocaldococcus jannaschii
Source: MetaCyc

Identifier: PWY-6122
Pathway class: 5-Aminoimidazole Ribonucleotide Biosynthesis
Part of: superpathway of purine nucleotides de novo biosynthesis II; superpathway of 5-aminoimidazole ribonucleotide biosynthesis
Expected taxonomic range: Archaea; Bacteria

Steps:
1. 5-phospho-α-D-ribose 1-diphosphate + L-glutamine + H2O <=> 5-phospho-β-D-ribosylamine + diphosphate + L-glutamate (EC 2.4.2.14; PRPPAMIDOTRANS-RXN)
   enzyme: amidophosphoribosyltransferase [Escherichia coli], encoded by purF (b2312); cofactors: Mg2+; activated by GDP, GTP; inhibited by 6-diazo-5-oxo-L-norleucine, p-mercuribenzoate, L-2-amino-4-oxo-5-chloropentanoate, iodoacetamide, AMP (competitive), ADP, GMP (competitive), IMP, GMP (allosteric), XMP; located in cytosol
   enzyme: phosphoribosylpyrophosphate amidotransferase [Saccharomyces cerevisiae], encoded by ADE4 (YMR300C); cofactors: Mg2+; inhibited by GTP, Co2+, Zn2+, Fe2+, Ca2+, ITP, ATP, AMP (allosteric), ADP (competitive)
   enzyme: amidophosphoribosyltransferase [Homo sapiens], encoded by PPAT (Q06203)
   enzyme: phosphoribosylpyrophosphate amidotransferase [Saccharomyces cerevisiae], encoded by ADE4 (YMR300C); cofactors: Mg2+; inhibited by ITP, GTP, ATP, AMP (allosteric), Co2+, Ca2+, Zn2+, ADP (competitive), Fe2+
2. 5-phospho-β-D-ribosylamine + ATP + glycine => H+ + ADP + phosphate + N1-(5-phospho-β-D-ribosyl)glycinamide (EC 6.3.4.13; GLYRIBONUCSYN-RXN)
   enzyme: phosphoribosylglycinamide ligase [Homo sapiens], encoded by GART (P22102); located in cytoplasm
   enzyme: phosphoribosylglycinamidine synthetase [Saccharomyces cerevisiae], encoded by ADE5,7 (YGL234W); cofactors: Mg2+, K+; inhibited by AMP (competitive)
   enzyme: phosphoribosylamine—glycine ligase [Escherichia coli], encoded by purD (b4005); inhibited by 5-phospho-β-D-ribosylamine (competitive), β-alanine (competitive), adenosine 5'[β,γ-methylene]triphosphate (competitive); located in cytosol
3. N1-(5-phospho-β-D-ribosyl)glycinamide + formate + ATP => H+ + N2-formyl-N1-(5-phospho-β-D-ribosyl)glycinamide + ADP + phosphate (EC 6.3.1.21; GARTRANSFORMYL2-RXN)
   enzyme: phosphoribosylglycinamide formyltransferase [Methanocaldococcus jannaschii], encoded by purT (MJ1486)
   enzyme: phosphoribosylglycinamide formyltransferase [Escherichia coli], encoded by purT (b1849); cofactors: Co2+, Mn2+, Mg2+; located in cytosol
4. ATP + N2-formyl-N1-(5-phospho-β-D-ribosyl)glycinamide + L-glutamine + H2O => H+ + L-glutamate + ADP + phosphate + 2-(formamido)-N1-(5-phospho-β-D-ribosyl)acetamidine (EC 6.3.5.3; FGAMSYN-RXN)
   enzyme: phosphoribosylformylglycinamidine synthase [Homo sapiens], encoded by PFAS (O15067); located in cytoplasm
   enzyme: phosphoribosylformylglycinamidine synthetase [Saccharomyces cerevisiae], encoded by ADE6 (YGR061C); located in cytoplasm
   enzyme: phosphoribosylformylglycinamide synthetase [Escherichia coli], encoded by purL (b2557); cofactors: Mg2+; located in cytosol
5. ATP + 2-(formamido)-N1-(5-phospho-β-D-ribosyl)acetamidine => H+ + ADP + phosphate + 5-amino-1-(5-phospho-β-D-ribosyl)imidazole (EC 6.3.3.1; AIRS-RXN)
   enzyme: phosphoribosylaminoimidazole synthetase [Homo sapiens], encoded by GART (P22102); located in cytoplasm
   enzyme: phosphoribosylformylglycinamidine cyclo-ligase [Saccharomyces cerevisiae], encoded by ADE5,7 (YGL234W); cofactors: Mg2+, K+; inhibited by AMP (competitive)
   enzyme: phosphoribosylformylglycinamide cyclo-ligase [Escherichia coli], encoded by purM (b2499); cofactors: K+, Mg2+; inhibited by ADP, 5-amino-1-(5-phospho-β-D-ribosyl)imidazole, phosphate, ADP (competitive); located in cytosol

Genes (11): purF, ADE4, PPAT, GART, ADE5,7, purD, purT, PFAS, ADE6, purL, purM
